Pathway: L-serine biosynthesis
Organism: Escherichia coli O8 (strain IAI1)

Class: Amino-acid biosynthesis

Sub-pathway: L-serine from 3-phospho-D-glycerate
Step 2 of 3: Phosphoserine aminotransferase, gene serC (ECIAI1_0947), UniProt B7M835, EC 2.6.1.52
  O-phospho-L-serine + 2-oxoglutarate = 3-phosphooxypyruvate + L-glutamate [RHEA:14329]
  4-(phosphooxy)-L-threonine + 2-oxoglutarate = (R)-3-hydroxy-2-oxo-4-phosphooxybutanoate + L-glutamate [RHEA:16573]
  Cofactors: pyridoxal 5'-phosphate
  Location: Cytoplasm
  Function: Catalyzes the reversible conversion of 3-phosphohydroxypyruvate to phosphoserine and of 3-hydroxy-2-oxo-4-phosphonooxybutanoate to phosphohydroxythreonine.
  Evidence for the pathway: by sequence model
